A mathematical model

Component constants
  values: R = 8.32 joule per mole kelvin, T = 310 kelvin, F = 96.49 coulomb per millimole
Component membrane
  values: E = -64.9 millivolt, C = 32 picoF
  d(E)/dtime = (-i_tot) / C
  i_tot = i_CaL + i_CaT + i_Na + i_K + i_f + i_p + i_NaCa + i_bNa + i_KACh
Component reversal_potentials
  E_Ca = R * T / (2 * F) * ln(Cao / Cai)
  E_Na = R * T / F * ln(Nao / Nai)
  E_K = R * T / F * ln(Ko / Ki)
Component L_type_calcium_current
  values: g_CaL = 400 nanoS
  i_CaL = w * g_CaL * d * f * f2 * (E + -E_Ca + 75)
Component L_type_calcium_current_d_gate
  values: d = 0.0001, tau_d = 0.002 second
  d_infinity = 1 / (1 + exp((E + 6.6) / (-6.6)))
  d(d)/dtime = (d_infinity - d) / tau_d
Component L_type_calcium_current_f_gate
  values: f = 0.1505
  f_infinity = 1 / (1 + exp((E + 25) / 6))
  tau_f = 0.031 + 1 / (1 + exp((E + 37.6) / 8.1))
  d(f)/dtime = (f_infinity - f) / tau_f
Component L_type_calcium_current_f2_gate
  values: f2 = 0.219, alpha_f2 = 3 first order rate constant, beta_f2 = 40000 second order rate constant
  d(f2)/dtime = alpha_f2 * (1 - f2) - beta_f2 * Cai * f2
Component L_type_calcium_current_w_gate
  alpha_w = (0.0033 * ACh + 6e-07) / (ACh + 3.6e-05)
  beta_w = 0.0037 * ACh / (ACh + 3.6e-05)
  d(w)/dtime = alpha_w * (1 - w) - beta_w * w
Component T_type_calcium_current
  values: g_CaT = 85 nanoS
  i_CaT = g_CaT * d * f * (E + -E_Ca + 75)
Component T_type_calcium_current_d_gate
  values: d = 0.001
  d_infinity = 1 / (1 + exp((E + 23) / (-6.1)))
  tau_d = 0.0006 + 0.0054 / (1 + exp(0.03 * (E + 100)))
  d(d)/dtime = (d_infinity - d) / tau_d
Component T_type_calcium_current_f_gate
  values: f = 0.1328
  f_infinity = 1 / (1 + exp((E + 75) / 6.6))
  tau_f = 0.001 + 0.04 / (1 + exp(0.08 * (E + 65)))
  d(f)/dtime = (f_infinity - f) / tau_f
Component fast_sodium_current
  values: g_Na = 250 nanoS
  i_Na = g_Na * m^3 * h * (E - E_Na)
Component fast_sodium_current_m_gate
  values: m = 0.0139
  alpha_m = 200 * (E + 34.3) / (1 - exp((-0.09) * (E + 34.3)))
  beta_m = 8000 * exp((-0.15) * (E + 56.2))
  d(m)/dtime = alpha_m * (1 - m) - beta_m * m
Component fast_sodium_current_h_gate
  values: h = 0.0087
  alpha_h = 32.4 * exp((-0.14) * (E + 93.4))
  beta_h = 709 / (1 + 4.2 * exp((-0.06) * (E + 45.4)))
  d(h)/dtime = alpha_h * (1 - h) - beta_h * h
Component delayed_rectifying_potassium_current
  values: Kk = 0.26 picoA per millimolar, P_KNa = 0.035
  i_K = i_KK + i_KNa
  i_KK = x * Kk * Ko^0.59 * (Ki - Ko * exp((-E) * F / (R * T)))
  i_KNa = x * Kk * P_KNa * Ko^0.59 * (Nai - Nao * exp((-E) * F / (R * T)))
Component delayed_rectifying_potassium_current_x_gate
  values: x = 0.5682
  x_infinity = 1 / (1 + exp((E + 25.1) / (-7.4)))
  tau_x = 1 / (17 * exp(0.0398 * E) + 0.211 * exp((-0.051) * E))
  d(x)/dtime = (x_infinity - x) / tau_x
Component hyperpolarising_activated_current
  values: Kmf = 10.3 millimolar, g_fNa = 8.1 nanoS, g_fK = 13.5 nanoS
  i_f = i_fK + i_fNa
  i_fNa = y * Ko^1.83 / (Ko^1.83 + Kmf^1.83) * g_fNa * Ko * (E - E_Na)
  i_fK = y * Ko^1.83 / (Ko^1.83 + Kmf^1.83) * g_fK * Ko * (E - E_K)
Component hyperpolarising_activated_current_y_gate
  values: y = 0.0287, E_shift_max = 10 millivolt
  alpha_v = 4 * ACh / (ACh + 8e-05)
  beta_v = 1e-05 / (ACh + 8e-05)
  d(v)/dtime = alpha_v * (1 - v) - beta_v * v
  alpha_y = 0.36 * (E + 137.8 + v^4 * E_shift_max) / (exp(0.0666 * (E + 137.8 + v^4 * E_shift_max)) - 1)
  beta_y = 0.1 * (E + 76.3 + v^4 * E_shift_max) / (1 - exp((-0.21) * (E + 76.3 + v^4 * E_shift_max)))
  d(y)/dtime = alpha_y * (1 - y) - beta_y * y
Component sodium_potassium_pump
  values: KmNa = 40 millimolar, KmK = 1 millimolar, i_pmax = 226 picoA
  i_p = i_pmax * Nai / (Nai + KmNa) * Ko / (Ko + KmK) * (1 - ((E - 40) / 211)^2)
Component sodium_calcium_exchange_current
  values: kNaCa = 4000 picoA, Qci = 0.1369, Qn = 0.4315, Qco = 0, K3ni = 26.44 millimolar, Kci = 0.0207 millimolar, K1ni = 395.3 millimolar, K2ni = 2.289 millimolar, Kcni = 26.44 millimolar, K3no = 4.663 millimolar, K1no = 1628 millimolar, K2no = 561.4 millimolar, Kco = 3.663 millimolar
  i_NaCa = kNaCa * (x2 * k21 - x1 * k12) / (x1 + x2 + x3 + x4)
  x1 = k41 * k34 * (k23 + k21) + k21 * k32 * (k43 + k41)
  x2 = k32 * k43 * (k14 + k12) + k41 * k12 * (k34 + k32)
  x3 = k14 * k43 * (k23 + k21) + k12 * k23 * (k43 + k41)
  x4 = k23 * k34 * (k14 + k12) + k14 * k21 * (k34 + k32)
  k43 = Nai / (K3ni + Nai)
  k12 = Cai / Kci * exp((-Qci) * E * F / (R * T)) / di
  k14 = (Nai^2 / (K1ni * K2ni) + Nai^3 / (K1ni * K2ni * K3ni)) * exp(Qn * E * F / (R * T)) / di
  k41 = exp((-Qn * E * F) / (2 * R * T))
  di = 1 + Cai / Kci + Cai / Kci * exp((-Qci * E * F) / (R * T)) + Cai * Nai / (Kci * Kcni) + Nai / K1ni + Nai^2 / (K1ni * K2ni) + Nai^3 / (K1ni * K2ni * K3ni)
  k34 = Nao / (K3no + Nao)
  k21 = Cao / Kco * exp(Qco * E * F / (R * T)) / do
  k23 = Nao^2 / (K1no * K2no) * Nao^3 / (K1no * K2no * K3no) * exp((-Qn * E * F) / (2 * R * T)) / do
  k32 = exp(Qn * E * F / (2 * R * T))
  do = 1 + Cao / Kco + Cao / Kco * exp((-Qco * E * F) / (R * T)) + Nao / K1no + Nao^2 / (K1no * K2no) + Nao^3 / (K1no * K2no * K3no)
Component background_sodium_current
  values: g_Nab = 0.24 nanoS
  i_bNa = g_Nab * (E - E_Na)
Component ACh_activated_potassium_current
  values: KbK = 0.07 picoA per millimolar, KKACh = 2 picoA per millimolar
  i_KACh = (KbK + u^4 * KKACh) * Ko^0.41 * (Ki - Ko * exp((-E) * F / (R * T)))
Component ACh_activated_potassium_current_u_gate
  alpha_u = 4.7 * ACh / (ACh + 0.00012)
  beta_u = 0.00027 / (ACh + 0.00012)
  d(u)/dtime = alpha_u * (1 - u) - beta_u * u
Component ACh_kinetics_in_neuroeffector_junction
  values: k1 = 0.01, k2 = 0.0005, F_ms = 1, F_ex = 1, k_D = 0.5 first order rate constant, k_E = 0.5 first order rate constant, k_H = 14 first order rate constant
  d(ACh_ms)/dtime = k_H / F_ms * ACh + k_E / F_ms * ACh_ex
  d(ACh)/dtime = (-k_H) * ACh - k_D * (ACh - ACh_ex)
  d(ACh_ex)/dtime = (-k_E / F_ex) * ACh - k_D / F_ms * (ACh_ex - ACh)
Component sarcoplasmic_reticulum_kinetics
  values: V_rel = 0.015 picolitre, V_up = 0.035 picolitre, i_up_max = 21.2 picoA, KmCaup = 0.0005 millimolar, KmCarel = 0.001 millimolar, tau_rel = 0.005 second, tau_tr = 0.4 second
  i_up = i_up_max * Cai^2 / (Cai^2 + KmCaup^2)
  i_tr = alpha_tr * Caup
  i_rel = alpha_rel * Carel * Cai^2 / (Cai^2 + KmCarel^2)
  alpha_rel = 2 * V_rel * F / tau_rel
  alpha_tr = 2 * V_rel * F / tau_rel
Component ion_concentrations
  values: Cai = 3.4e-05 millimolar, Cao = 2.0004 millimolar, Caup = 0.5832 millimolar, Carel = 0.1101 millimolar, Nai = 7.4994 millimolar, Nao = 139.993 millimolar, Ki = 140.007 millimolar, Ko = 5.4243 millimolar, V_i = 2.5 picolitre, V_e = 0.5 picolitre, tau_b = 0.1 second, Nab = 140 millimolar, Cab = 2 millimolar, Kb = 5.4 millimolar
  d(Nai)/dtime = (-(i_bNa + i_fNa + i_Na + 3 * i_p + 3 * i_NaCa + i_KNa)) / (F * V_i)
  d(Nao)/dtime = (i_bNa + i_fNa + i_Na + 3 * i_p + 3 * i_NaCa + i_KNa) / (F * V_e) + (Nab - Nao) / tau_b
  d(Ki)/dtime = (-(i_KK + i_fK + (-2) * i_p + i_KACh)) / (F * V_i)
  d(Ko)/dtime = (i_KK + i_fK + (-2) * i_p + i_KACh) / (F * V_e) + (Kb - Ko) / tau_b
  d(Cai)/dtime = (-(i_CaL + i_CaT + (-2) * i_NaCa + i_up + -i_rel)) / (2 * F * V_i)
  d(Cao)/dtime = (i_CaL + i_CaT + (-2) * i_NaCa) / (2 * F * V_e) + (Cab - Cao) / tau_b
  d(Caup)/dtime = (i_up - i_tr) / (2 * V_up * F)
  d(Carel)/dtime = (i_tr - i_rel) / (2 * V_rel * F)

This is A Model of Sinoatrial Node Vagal Control (CellML model, repository Biosimulant/models).

Publication: PMID 8917735

This model is valid CellML. It has been unit checked and curated and is known to reproduce the published results in COR and OpenCell.
Sinoatrial (SA) node cells have an inherent ability to generate a depolarising, unstable resting potential leading to automaticity. The rhythmic, electrical activity of the sinoatrial cells set the rate at which the entire heart beats, hence the sinoatrial node myocytes are referred to as the pacemaker cells. This cardiac pacemaker activity is under vagal control. The ionic mechanisms underlying the vagal inhibition of the cardiac pacemaker are the subject of investigation in a mathematical model published by Socrates Dokos, Branko Celler and Nigel Lovell (1996).
In this paper, the authors review the existing knowledge surrounding the vagal control of sinoatrial rhythm. It is known that following vagal stimulation, acetylcholine (ACh) is released into the parasympathetic neuroeffector junction, and then binds to muscarinic receptors on the plasma membrane of the SA node cells. This receptor-binding triggers membrane hyperpolarisation, and/or decreases the rate of pacemaker depolarisation, in turn prolonging the spontaneous cycle duration, and decreasing the rate of autorhythmic firing. The principal mechanism underlying this ACh-mediated inhibition of the cardiac pacemaker is an increase in the membrane permeability to K+. However, it has been suggested that the influence of ACh on other ion currents may also have a significant effect on pacemaker activity.
The focus of the Dokos et al. 1996 model was to gain a better understanding of the mechanisms underlying vagal control of the cardiac pacemaker. Their model was based on a wide range of electrophysiological data, and their aim was to reproduce these experimental results with their mathematical model. This model is an extension of their previously published mathematical model of the SA node. In this new model, the background potassium current ib,K has been replaced by an ACh-activated potassium current iK,ACh . In addition, the new model incorporates the influence of ACh on the other ionic currents, such as the inhibition of the hyperpolarisation-activated current if , and the inhibition of the L-type calcium current iCa,L .
Vagal control of pacemaker activity is modelled using a three compartment model describing ACh release and uptake in the neuroeffector junction (see below). Upon vagal stimulus, ACh is released into the neuroeffector junction, activating iK,ACh and inhibiting if and iCa,L .
The complete original paper reference is cited below:
Vagal Control of Sinoatrial Rhythm: a Mathematical Model, Socrates Dokos, Branko Celler, and Nigel Lovell, 1996, Journal of Theoretical Biology , 182, 21-44. PubMed ID: 8917735